MNXR203395: reaction in the MetaNetX namespace

Reaction: L-valine + glyoxylate = glycine + 3-methyl-2-oxobutanoate
Mass and charge balanced.
Compounds:
- L-valine (MNXM199; chebi:57762), C5H11NO2, charge 0, SMILES CC(C)[C@H]([NH3+])C(=O)[O-]
- glyoxylate (MNXM69; chebi:36655), C2HO3, charge -1, SMILES O=CC(=O)[O-]
- glycine (MNXM29; chebi:57305), C2H5NO2, charge 0, SMILES [NH3+]CC(=O)[O-]
- 3-methyl-2-oxobutanoate (MNXM732866; chebi:11851), C5H7O3, charge -1, SMILES CC(C)C(=O)C(=O)[O-]

The same reaction in each source database:
- Rhea 81627: L-valine + glyoxylate = 3-methyl-2-oxobutanoate + glycine
